StoR, Oxidoreductase (MITE MITE0000117; genpept TMU76675.1)

Cofactors: NADP
Previously referenced retired MIBiG ID BGC0002069.

Reaction 1: reduction. NADPH dependent reduction of exo-methylene in styrolide B to methyl group in styrolide A
  C=C1C=C(/C=C/c2ccc(O)cc2)C(=O)O1 => C[C@@H]1C=C(/C=C/c2ccc(O)cc2)C(=O)O1
  reaction SMARTS: [#8:16]-[c:13]1[c:12][c:11][c:10](\[#6:9]=[#6:8]\[#6:4]-2=[#6:3]-[#6:2](=[#6:1])-[#8:6]-[#6:5]2=[O:7])[c:15][c:14]1>>[#6:1]-[#6@H:2]-1-[#8:6]-[#6:5](=[O:7])-[#6:4](\[#6:8]=[#6:9]\[c:10]2[c:11][c:12][c:13](-[#8:16])[c:14][c:15]2)=[#6:3]-1
  evidence: Inference from genomic data and chemical structure; doi:10.1002/anie.201914154

References: doi:10.1002/anie.201914154